Regulator: EFR3A
Type: protein
Organism: Homo sapiens
Identifier: Q14156
Protein name: Protein EFR3 homolog A

Targets:
1. EFR3A up-regulates the quantity of KRAS by binding. PMID 34504076
2. EFR3A up-regulates the quantity of PI4KA by binding. PMID 34504076